MNXR110285: R06480

Reaction: 7 malonyl-CoA (MNXM1106093) + 5 methylmalonyl-CoA (MNXM1107905) + (2S)-2-methylbutanoyl-CoA (MNXM1364163) + 21 H(+) (MNXM1) + 9 NADPH (MNXM738702) = 12 CO2 (MNXM13) + 9 NADP(+) (MNXM5) + 6,8a-seco-6,8a-deoxy-5-oxoavermectin "2a" aglycone (MNXM6945) + 13 CoA (MNXM727276) + 5 H2O (WATER)
Mass and charge balanced.
Compounds:
- malonyl-CoA (MNXM1106093; chebi:57384), C24H33N7O19P3S, charge -5, SMILES CC(C)(COP(=O)([O-])OP(=O)([O-])OC[C@H]1O[C@@H](N2C=NC3=C2N=CN=C3N)[C@H](O)[C@@H]1OP(=O)([O-])[O-])[C@@H](O)C(=O)NCCC(=O)NCCSC(=O)CC(=O)[O-]
- methylmalonyl-CoA (MNXM1107905; chebi:59916), C25H35N7O19P3S, charge -5, SMILES CC(C(=O)[O-])C(=O)SCCNC(=O)CCNC(=O)[C@H](O)C(C)(C)COP(=O)([O-])OP(=O)([O-])OC[C@H]1O[C@@H](N2C=NC3=C2N=CN=C3N)[C@H](O)[C@@H]1OP(=O)([O-])[O-]
- (2S)-2-methylbutanoyl-CoA (MNXM1364163; chebi:88166), C26H40N7O17P3S, charge -4, SMILES CC[C@H](C)C(=O)SCCNC(=O)CCNC(=O)[C@H](O)C(C)(C)COP(=O)([O-])OP(=O)([O-])OC[C@H]1O[C@@H](N2C=NC3=C2N=CN=C3N)[C@H](O)[C@@H]1OP(=O)([O-])[O-]
- H(+) (MNXM1; mnx:PROTON), H, charge 1, SMILES [H+]
- NADPH (MNXM738702; chebi:57783), C21H26N7O17P3, charge -4, SMILES NC(=O)C1=CN([C@@H]2O[C@H](COP(=O)([O-])OP(=O)([O-])OC[C@H]3O[C@@H](N4C=NC5=C4N=CN=C5N)[C@H](OP(=O)([O-])[O-])[C@@H]3O)[C@@H](O)[C@H]2O)C=CC1
- CO2 (MNXM13; chebi:16526), CO2, charge 0, SMILES O=C=O
- NADP(+) (MNXM5; chebi:58349), C21H25N7O17P3, charge -3, SMILES NC(=O)C1=CC=C[N+]([C@@H]2O[C@H](COP(=O)([O-])OP(=O)([O-])OC[C@H]3O[C@@H](N4C=NC5=C4N=CN=C5N)[C@H](OP(=O)([O-])[O-])[C@@H]3O)[C@@H](O)[C@H]2O)=C1
- 6,8a-seco-6,8a-deoxy-5-oxoavermectin "2a" aglycone (MNXM6945; chebi:138851), C34H50O8, charge 0, SMILES CCC(C)[C@H]1O[C@@]2(C[C@@H]3C[C@@H](C/C=C(\C)[C@@H](O)[C@@H](C)/C=C/C=C(\C)[C@]4(O)CC(=O)C(C)=C[C@H]4C(=O)O3)O2)C[C@H](O)[C@@H]1C
- CoA (MNXM727276; chebi:57287), C21H32N7O16P3S, charge -4, SMILES CC(C)(COP(=O)([O-])OP(=O)([O-])OC[C@H]1O[C@@H](N2C=NC3=C2N=CN=C3N)[C@H](O)[C@@H]1OP(=O)([O-])[O-])[C@@H](O)C(=O)NCCC(=O)NCCS
- H2O (WATER; mnx:WATER), H2O, charge 0, SMILES [H]O[H]

The same reaction in each source database:
- KEGG R06480: 2-Methylbutanoyl-CoA + 5 Methylmalonyl-CoA + 7 Malonyl-CoA + 9 NADPH + 9 H+ <=> 6,8a-Seco-6,8a-deoxy-5-oxoavermectin ''2a'' aglycone + 12 CO2 + 13 CoA + 5 H2O + 9 NADP+
- ModelSEED rxn15622 (R06480): 9 NADPH + 21 H+ + 7 Malonyl-CoA + 2-Methylbutyryl-CoA + 5 Methylmalonyl-CoA = 5 H2O + 9 NADP + 13 CoA + 12 CO2 + 6,8a-Seco-6,8a-deoxy-5-oxoavermectin ''2a'' aglycone
